Flavin-dependent halogenase armH2 (gene ARMH2, UniProt G3FLZ8, HMDBP12743)

Organism: Armillaria mellea
EC: 1.14.19.-
Specific function: Flavin-dependent halogenase involved in the biosynthesis of melleolides, a range of antifungal and phytotoxic polyketide derivatives composed of an orsellinic acid (OA) moiety esterified to various sesquiterpene alcohols. The halogenase catalyzes the transfer of a single chlorine atom to the melleolide backbone, resulting in a 6'-chloromelleolide product. The enzyme acts on free substrate and does not depend on carrier-protein-dependent acceptor molecules.
Domains: Trp_halogenase (PF04820)

Associated metabolites:
Chlorine atom

Gene Ontology:
Molecular function: monooxygenase activity

References:
PMID 21376582, PMID 23864890, PMID 26952552, PMID 27592257, PMID 29614282, PMID 31488037, PMID 25746621, PMID 31746694, PMID 26655762, PMID 21802058